EC 2.4.1.282: 3-O-alpha-D-glucosyl-L-rhamnose phosphorylase

Class: Transferases (EC 2.-.-.-) > Glycosyltransferases (EC 2.4.-.-) > Hexosyltransferases (EC 2.4.1.-)
Reaction catalysed:
- 3-O-alpha-D-glucosyl-L-rhamnose + phosphate = beta-D-glucose 1-phosphate + L-rhamnopyranose
Rhea reactions: 3-O-alpha-D-glucosyl-L-rhamnose + phosphate = beta-D-glucose 1-phosphate + L-rhamnopyranose (RHEA:34207)
Comments:
- The enzyme does not phosphorylate alpha,alpha-trehalose, kojibiose, nigerose, or maltose.
- In the reverse phosphorolysis reaction the enzyme is specific for L-rhamnose as acceptor and beta-D-glucose 1-phosphate as donor.

Swiss-Prot proteins (1 in 1 organisms):
- Lachnoclostridium phytofermentans (strain ATCC 700394 / DSM 18823 / ISDg) (Clostridium phytofermentans): Cphy_1019 (A9KM56)
